Organism: Parafrankia sp. (strain EAN1pec)

Member: Phosphoenolpyruvate carboxykinase [GTP], gene pckG (Franean1_0833), UniProt A8L175, EC 4.1.1.32
  oxaloacetate + GTP = phosphoenolpyruvate + GDP + CO2 [RHEA:10388]
  Cofactors: Mn(2+)
  Location: Cytoplasm
  Evidence for the pathway: by sequence model

Pathway: gluconeogenesis (carbohydrate biosynthesis) in Parafrankia sp. (strain EAN1pec).
